Caption: Probable mechanism of hydroxychloroquine (HC) against SARS-CoV-2: The figure depicts the mechanism of action of hydroxychloroquine targeting the SARS-CoV-2 through many ways. (1) The hydroxychloroquine has the ability to constrain the quinone reductase-2 which is an essential agent required for the biosynthesis of sialic acid (SA) which is generally used as the receptor moieties by the SARS-CoV-2. (2) The hydroxychloroquine could change the pH of lysosomes that leads to inhibition of the cathepsins which is mandatory for the formation of autophagosomes to cleave the SARS-CoV-2 spike (S1 and S2) protein and blocks the viral attachment to the human host receptors. (3) The drug also targets the virus through increasing the endosomal pH and hinders the glycosylation process of the cellular receptors of SARS-CoV-2, which eventually blocks the viral attachment to the ACE2 receptors and inhibits the viral infection. (4) Moreover, the hydroxychloroquine obstructs the MAP-kinase pathway which results to SARS-CoV-2 virus molecular crosstalk resulting into alteration of viral assembly and also intrude the proteolytic process of the M protein of the virus.
Paper: COVID-19: an update on diagnostic and therapeutic approaches. Mahalaxmi Iyer, et al. BMB Rep. 2020 Apr 30;53(4):191-205. PMC7196187, Fig. 2
Pathway figure: Probable mechanism of hydroxychloroquine (HC) against SARS-CoV-2: The figure depicts the mechanism of action of hydroxychloroquine targeting the SARS-CoV-2 through many ways
